Elovl6, ELOVL family member 6, elongation of long chain fatty acids (yeast) (Mus musculus)
============================================================

Lipid-related gene in the LIPID MAPS Proteome Database (LMP006553). Gene ID 170439. UniProt Q920L5.

Synonyms: C77826; FAE; LCE
Alternate names: elongation of very long chain fatty acids protein 6; ELOVL FA elongase 6; fatty acyl-CoA elongase; ELOVL fatty acid elongase 6; long chain fatty acid elongase; long chain fatty acyl elongase; myelin-associated SUR4 protein; 3-keto acyl-CoA synthase Elovl6; very-long-chain 3-oxoacyl-CoA synthase 6
Map Location: 3 G3 3
EC Number: 2.3.1.199
Catalytic Activity: A very-long-chain acyl-CoA + malonyl-CoA = CoA + a very-long-chain 3-oxoacyl-CoA + CO(2).
Function: Condensing enzyme that catalyzes the synthesis of saturated and monounsaturated fatty acids. Elongates fatty acids with C12, 14 and 16 carbons. {ECO:0000269 PubMed:11567032, ECO:0000269 PubMed:12032166}.
Induction: By SREBF1. {ECO:0000269 PubMed:11567032, ECO:0000269 PubMed:12032166}.
Similarity: Belongs to the ELO family. {ECO:0000305}.
Subcellular Location: Endoplasmic reticulum membrane {ECO:0000305}; Multi-pass membrane protein {ECO:0000305}. Microsome membrane {ECO:0000305}; Multi-pass membrane protein {ECO:0000305}.
Tissue Specificity: Highly expressed in adrenal gland, liver, white adipose tissue (WAT), adult and fetal brain, cerebellum, spinal cord, testis, skin and peripheral nerve; where lipogenesis and steroidogenesis are active. Weakly expressed in kidney, heart, skeletal muscle, lung, and spleen. {ECO:0000269 PubMed:11567032, ECO:0000269 PubMed:12032166, ECO:0000269 PubMed:12084938}.
KEGG pathways: Biosynthesis of unsaturated fatty acids; Fatty acid elongation
Reactome pathways: Activation of gene expression by SREBF (SREBP)
GO function: transferase activity, transferring acyl groups other than amino-acyl groups (IDA)
GO process: fatty acid elongation (IDA); fatty acid elongation, saturated fatty acid (ISS); long-chain fatty acid biosynthetic process (ISS)
GO component: integral component of endoplasmic reticulum membrane (IDA)
Domains: ELO family